Ortholog: mycobactin phenyloxazoline synthetase
KEGG ortholog K04788
Symbol: mbtB

Pathways
- Biosynthesis of siderophore group nonribosomal peptides (map01053)

Functional classification
- KEGG Orthology (KO) > Brite Hierarchies > Protein families: metabolism > Polyketide biosynthesis proteins
- Polyketide biosynthesis proteins > Nonribosomal peptide synthetase (NRPS) > Nonlinear NRPS > Mycobactin synthetase

Genes in model organisms
- Mycobacterium tuberculosis H37Rv: mbtB

Cross-references
- COG: COG1020 COG3433

References
- Quadri LE et al. Identification of a Mycobacterium tuberculosis gene cluster encoding the biosynthetic enzymes for assembly of the virulence-conferring siderophore mycobactin. Chem Biol 5:631-45 (1998) PMID:9831524
